A KEGG ortholog group

## Reactions catalysed
  3-Methyl-2-oxobutanoic acid + CoA + NAD+ <=> 2-Methylpropanoyl-CoA + CO2 + NADH + H+ (R01210)
  4-Methyl-2-oxopentanoate + CoA + NAD+ <=> 3-Methylbutanoyl-CoA + CO2 + NADH + H+ (R01651)
  3-Methyl-2-oxobutanoic acid + Enzyme N6-(lipoyl)lysine <=> [Dihydrolipoyllysine-residue (2-methylpropanoyl)transferase] S-(2-methylpropanoyl)dihydrolipoyllysine + CO2 (R01701)
  4-Methyl-2-oxopentanoate + Enzyme N6-(lipoyl)lysine <=> [Dihydrolipoyllysine-residue (2-methylpropanoyl)transferase] S-(3-methylbutanoyl)dihydrolipoyllysine + CO2 (R01702)
  (S)-3-Methyl-2-oxopentanoic acid + CoA + NAD+ <=> (S)-2-Methylbutanoyl-CoA + CO2 + NADH + H+ (R03171)
  (S)-3-Methyl-2-oxopentanoic acid + Enzyme N6-(lipoyl)lysine <=> [Dihydrolipoyllysine-residue (2-methylpropanoyl)transferase] S-(2-methylbutanoyl)dihydrolipoyllysine + CO2 (R04225)
  3-Methyl-2-oxobutanoic acid + Thiamin diphosphate <=> 2-Methyl-1-hydroxypropyl-ThPP + CO2 (R07599)
  2-Methyl-1-hydroxypropyl-ThPP + Enzyme N6-(lipoyl)lysine <=> [Dihydrolipoyllysine-residue (2-methylpropanoyl)transferase] S-(2-methylpropanoyl)dihydrolipoyllysine + Thiamin diphosphate (R07600)
  4-Methyl-2-oxopentanoate + Thiamin diphosphate <=> 3-Methyl-1-hydroxybutyl-ThPP + CO2 (R07601)
  3-Methyl-1-hydroxybutyl-ThPP + Enzyme N6-(lipoyl)lysine <=> [Dihydrolipoyllysine-residue (2-methylpropanoyl)transferase] S-(3-methylbutanoyl)dihydrolipoyllysine + Thiamin diphosphate (R07602)
  (S)-3-Methyl-2-oxopentanoic acid + Thiamin diphosphate <=> 2-Methyl-1-hydroxybutyl-ThPP + CO2 (R07603)
  2-Methyl-1-hydroxybutyl-ThPP + Enzyme N6-(lipoyl)lysine <=> [Dihydrolipoyllysine-residue (2-methylpropanoyl)transferase] S-(2-methylbutanoyl)dihydrolipoyllysine + Thiamin diphosphate (R07604)
  2-Oxobutanoate + Thiamin diphosphate <=> 2-(alpha-Hydroxypropyl)thiamine diphosphate + CO2 (R10996)
  2-(alpha-Hydroxypropyl)thiamine diphosphate + Enzyme N6-(lipoyl)lysine <=> Enzyme N6-(S-propyldihydrolipoyl)lysine + Thiamin diphosphate (R10997)

## Pathways
  Valine, leucine and isoleucine degradation (map00280)
  Propanoate metabolism (map00640)
  Lipoic acid metabolism (map00785)
  Metabolic pathways (map01100)
  Biosynthesis of secondary metabolites (map01110)
  2-Oxocarboxylic acid metabolism (map01210)

## Modules
  Leucine degradation, leucine => acetoacetate + acetyl-CoA (M00036)

## Diseases
  Maple syrup urine disease (H00172)

## Functional classification
  Enzymes > 1. Oxidoreductases > 1.2  Acting on the aldehyde or oxo group of donors > 1.2.4  With a disulfide as acceptor > 1.2.4.4  3-methyl-2-oxobutanoate dehydrogenase (2-methylpropanoyl-transferring)
  Enzymes of 2-oxocarboxylic acid metabolism [br01601.html] > 2-Oxoacid oxidizing enzymes

This ortholog is 2-oxoisovalerate dehydrogenase E1 component subunit beta.
KEGG ortholog K00167
Symbol: BCKDHB, bkdA2
EC: 1.2.4.4

## Genes in model organisms
  Homo sapiens (human): BCKDHB
  Mus musculus (house mouse): Bckdhb
  Drosophila melanogaster (fruit fly): BckdhB
  Caenorhabditis elegans (nematode): bckd-1B
  Arabidopsis thaliana (thale cress): BCDH_BETA1, DIN4
  Bacillus subtilis subsp. subtilis 168: bkdAB
  Rattus norvegicus (rat): Bckdhb
  Danio rerio (zebrafish): bckdhb
  Oryza sativa japonica (Japanese rice): 4342508
  Mycobacterium tuberculosis H37Rv: bkdB
  Pseudomonas aeruginosa PAO1: bkdA2, PA3416

## Cross-references
  COG: COG0022
  GO: 0003863

## References
  Nobukuni Y et al. Maple syrup urine disease. Complete primary structure of the E1 beta subunit of human branched chain alpha-ketoacid dehydrogenase complex deduced from the nucleotide sequence and a gene analysis of patients with this disease. J Clin Invest 86:242-7 (1990) PMID:2365818
  Venugopal A et al. Virulence of Mycobacterium tuberculosis depends on lipoamide dehydrogenase, a member of three multienzyme complexes. Cell Host Microbe 9:21-31 (2011) doi:10.1016/j.chom.2010.12.004
